GLUD1
Organism: Homo sapiens

Complexes listed under this subunit:
1. GLUD1 x6 [PDB; PDB:6dqg, PDB:1nr1, PDB:1l1f, PDB:7uzm, PDB:8sk8, PDB:8kgy]